Rv0767c regulon
Mycobacterium tuberculosis H37Rv, CoryneRegNet 7

Regulator gene: HTH-type transcriptional regulator

Repressed targets (15):
- grcC2 (Rv0989c), polyprenyl-diphosphate synthase GrcC: site CGGCCAGCATGACCA, experimental (Minch et al. 2015), PMID 25581030
- Rv1097c, hypothetical protein: site GGCGATCTT, experimental (Minch et al. 2015), PMID 25581030
- Rv2049c, hypothetical protein: site GGCCGATC, experimental (Minch et al. 2015), PMID 25581030
- vapB17 (Rv2526), antitoxin VapB17: experimental (Minch et al. 2015), PMID 25581030
- Rv2638, hypothetical protein: site CGACCACCAGGTAGACC, experimental (Minch et al. 2015), PMID 25581030
Operon starting at Rv0039c
  - Rv0042c, transcriptional regulator: site CGAAGAGCTT and CGAAGAGCTT, experimental (Minch et al. 2015), PMID 25581030
- lipW (Rv0217c), esterase LipW: site GACCATGTGGGGGATCT, experimental (Minch et al. 2015), PMID 25581030
Operon starting at Rv0492c
  - Rv0493c, hypothetical protein: site GCCGATCT, experimental (Minch et al. 2015), PMID 25581030
- Rv0776c, hypothetical protein: site CCAGCAGATCGAG, experimental (Minch et al. 2015), PMID 25581030
Operon starting at Rv0899
  - prrA (Rv0903c), two component transcriptional regulator PrrA: experimental (Minch et al. 2015), PMID 25581030
- Rv1085c, hemolysin-like protein: site CGACGAGCTTGCAGCA, experimental (Minch et al. 2015), PMID 25581030
- Rv1086, (2Z,6E)-farnesyl diphosphate synthase: site CGGCGATCTTGG, experimental (Minch et al. 2015), PMID 25581030
Operon starting at Rv2047c
  - pks12 (Rv2048c), polyketide synthase: site GGCCGATC, experimental (Minch et al. 2015), PMID 25581030
- Rv2050, RNA polymerase-binding protein RbpA: site GGCCGATC, experimental (Minch et al. 2015), PMID 25581030
- Rv3197, ABC transporter ATP-binding protein: site GTTTGATATC and GTTTGATATC and GTTTGATATC, experimental (Minch et al. 2015), PMID 25581030
